nitrate reduction VII (denitrification) (MetaCyc pathway)

10 reactions in ModelSEED biochemistry, ordered through shared intermediates.

1. H2O + NO + Cytochromes-C-Oxidized <=> H+ + Nitrite + Cytochromes-C-Reduced
  hydroxylamine (acceptor) reductase, rxn20286; EC 1.7.2.1
2. Nitrite [inside] + Nitrate [outside] <=> Nitrite [outside] + Nitrate [inside]
  TRANS-RXN0-239.cp, rxn09004
3. H+ + Nitrate + Ubiquinol-8 <=> H2O + Nitrite + Ubiquinone-8
  NarA, rxn12498; EC 1.7.5.1, 1.7.99.4
4. H+ + Nitrate + ubiquinol(9) <=> H2O + Nitrite + Ubiquinone-9
  NarA, rxn37046; EC 1.7.5.1, 1.7.99.4
5. H+ + Nitrate + ubiquinol(10) <=> H2O + Nitrite + Ubidecarenone
  NarA, rxn37047; EC 1.7.5.1, 1.7.99.4
6. 2 NO + Menaquinols <=> H2O + Nitrous oxide + Menaquinones
  nitric oxide reductase (menaquinol), rxn22424; EC 1.7.5.2
7. H2O + N2 + 2 Cytochromes-C-Oxidized <=> 2 H+ + Nitrous oxide + 2 Cytochromes-C-Reduced
  nitrous-oxide reductase, rxn22446; EC 1.7.2.4
8. H+ + Nitrate + ETR-Quinols <=> H2O + Nitrite + ETR-Quinones
  NarA, rxn21509; EC 1.7.5.1
9. H+ + Nitrate + Phytonadiol => H2O + Nitrite + Vitamin K1
  NarA, rxn37044; EC 1.7.5.1
10. H+ + Nitrate + 2-Demethylmenaquinol 8 => H2O + Nitrite + 2-Demethylmenaquinone 8
  NarA, rxn37045; EC 1.7.5.1

Classes: Denitrification; Nitrate Reduction; Nitrogen Compound Metabolism; Anaerobic Respiration; ; Inorganic Nutrient Metabolism; Generation of Precursor Metabolite and Energy; Degradation/Utilization/Assimilation